Kinetic measurements of one enzymatic reaction
Aspergillus nidulans: Acyltransferases (EC 2.3.1), tdiA (A7XRY0). Source: Terrequinone A biosynthesis through L-tryptophan oxidation, dimerization and bisprenylation (PMID 17704773).
  forward direction; rate law Michaelis-Menten; recombinant; pH 7.5, 25 °C; Km(Indolepyruvate) 1.2e-06 ± 3e-07 M, concentration(Indolepyruvate) 1e-07 to 0.0005 M, kcat 1.717 ± 0.06667 s^-1, concentration(unknown compound) 1e-07 M

Reaction: 2 Indolepyruvate <-> Didemethylasterriquinone D (SABIO-RK)